EIF5B (eukaryotic translation initiation factor 5B)
Signalling relations curated in SPIKE. Organism: Homo sapiens.

Interacts with: EIF1AX (IP) [PMID 12569173, 16189514]; EIF1AY (Y2H) [PMID 17145710]